probable transporter (PA1958)

Organism: Pseudomonas aeruginosa PAO1
Location: Cytoplasmic Membrane
General function: nicotinamide riboside transport
Specific function: nicotinamide riboside transmembrane transporter activity